A drug

[Properties]
* Formula: C22H29N3O6S. HCl
* Exact mass: 499.1544
* Mol weight: 500.01

[Efficacy]
* Antibacterial, Cell wall biosynthesis inhibitor

[Targets]
* penicillin binding protein

[Pathways of the targets]
* Peptidoglycan biosynthesis (ko00550)

[Class]
* Antibacterial
* DG01710  beta-Lactam antibiotic
* DG01713  Penicillin skeleton group
* DG01480  Penicillin
* DG01780  Extended spectrum penicillin

The drug described above: Pivampicillin hydrochloride (USAN)
KEGG drug D02508

[Classification]
* Anatomical Therapeutic Chemical (ATC) classification > J ANTIINFECTIVES FOR SYSTEMIC USE > J01 ANTIBACTERIALS FOR SYSTEMIC USE > J01C BETA-LACTAM ANTIBACTERIALS, PENICILLINS > J01CA Penicillins with extended spectrum > J01CA02 Pivampicillin
* Drug groups > Antibacterial > DG01710  beta-Lactam antibiotic > DG01713  Penicillin skeleton group > DG01480  Penicillin > DG00518  Pivampicillin
* Drug groups > Antibacterial > DG01780  Extended spectrum penicillin > DG00518  Pivampicillin
* Antimicrobials > Antibacterials > Cell wall biosynthesis inhibitor, beta-lactam > Extended spectrum penicillin

[Comment]
* Active form of prodrug: Ampicillin
* ATC code: J01CA02
* Chemical structure group: DG00518

[Cross-references]
* CAS: 26309-95-5
* PubChem: 17396682
* LigandBox: D02508
* J-GLOBAL: J410.845K
